*Terpenoid biosynthesis in Leishmania major strain Friedlin
Subsystem of OptFlux repository model iAC560, a genome-scale metabolic model of Leishmania major strain Friedlin. It holds 2 reactions and 1 gene.

1. di-trans,poly-cis-Decaprenyl-diphosphate:isopentenyl-diphosphate undecaprenylcistransferase, EC 2.5.1.31
   Geranylgeranyl diphosphate + 7 Isopentenyl diphosphate → di trans poly cis Undecaprenyl diphosphate + 7 Diphosphate  (cytosol)
   Genes: LmjF13.0020

2. undecaprenyl-diphosphate synthase, EC 2.5.1.31
   all trans Decaprenyl diphosphate + Isopentenyl diphosphate → Diphosphate + Undecaprenyl diphosphate  (cytosol)
   Genes: LmjF13.0020